Pentafunctional AROM polypeptide (gene (REFSEQ) 3-DEHYDROQUINATE SYNTHASE, UniProt A6R8Q8, HMDBP12933)

Organism: Histoplasma mississippiense
EC: 4.2.3.4, 2.5.1.19, 2.7.1.71, 4.2.1.10, 1.1.1.25
Specific function: The AROM polypeptide catalyzes 5 consecutive enzymatic reactions in prechorismate polyaromatic amino acid biosynthesis.
Domains: SKI (PF01202), Shikimate_dh_N (PF08501), DHQ_synthase (PF01761), DHquinase_I (PF01487), EPSP_synthase (PF00275)

Associated metabolites
D-Erythrose

Pathways
Biosynthesis of amino acids (map01230); Biosynthesis of secondary metabolites (map01110); chorismate biosynthesis; Phenylalanine, tyrosine and tryptophan biosynthesis (map00400)

Gene Ontology
Biological process: cellular amino acid biosynthetic process; aromatic amino acid family biosynthetic process; chorismate biosynthetic process
Cellular component: cytoplasm
Molecular function: metal ion binding; ATP binding; shikimate kinase activity; 3-dehydroquinate dehydratase activity; 3-dehydroquinate synthase activity; 3-phosphoshikimate 1-carboxyvinyltransferase activity; shikimate 3-dehydrogenase (NADP+) activity

References
PMID 19717792